Candidate Homo sapiens genes, from OCR of the figure and alias matching: CGAS, IRF3, IRF7, IFNE, TRAF3, RET, SLFN5, TLR4, TYK2, JAK1, STAT1, STAT3, TRAF6, STAT2, IRAK1, MYD88, IRAK4, TLR7, TLR9, ACE, TLR3, MTOR, CRKL

Caption: Signal transduction pathway network relevant for type I IFNs production and response to IFNs stimulus. Summary of the interfering oncoviruses proteins of different colors label is reported: HPV proteins (red), HTLV-1 (purple), HHV (pink), HCV (light blue), MCPyV (green), and HBV (orange). Faded pathways refer to non-canonical pathways involved in type I IFN signaling [].
Paper: Virus-Induced Tumorigenesis and IFN System. Marco Iuliano, et al. Biology (Basel). 2021 Oct;10(10):994. PMC8533565, F1
Pathway figure: Virus-Induced Tumorigenesis and IFN System
